Reaction: H2O + Cephaloglycin <-> Substituted beta-amino acid (SABIO-RK)

Aeromonas hydrophila: beta-lactamase (EC 3.5.2.6), Q6X1Y9. Source: An overview of the kinetic parameters of class B beta-lactamases (PMID 8471035).
  H2O + Cephaloglycin => Substituted beta-amino acid; rate law Michaelis-Menten; recombinant; pH 7, 30 °C; kcat 0.2 s^-1, kcat/Km(Cephaloglycin) 710 M^-1 s^-1, Km(Cephaloglycin) 0.00028 ± 3e-05 M
Bacillus cereus: beta-lactamase (EC 3.5.2.6).
  H2O + Cephaloglycin => Substituted beta-amino acid; rate law Michaelis-Menten; pH 6, 30 °C; kcat 61 s^-1, Km(Cephaloglycin) 0.00019 ± 5e-06 M, kcat/Km(Cephaloglycin) 3.2e+05 M^-1 s^-1
Stenotrophomonas maltophilia: beta-lactamase (EC 3.5.2.6), blaS (O51899). Source: An overview of the kinetic parameters of class B beta-lactamases (PMID 8471035).
  Cephaloglycin + H2O => Substituted beta-amino acid; rate law Michaelis-Menten; pH 7, 35 °C; Km(Cephaloglycin) 3.6e-05 ± 2e-06 M, kcat 19 s^-1, kcat/Km(Cephaloglycin) 5.3e+05 M^-1 s^-1